Drug: Naloxone hydrochloride dihydrate
KEGG drug D11620

Properties:
  Formula: C19H21NO4. HCl. 2H2O
  Exact mass: 399.1449
  Mol weight: 399.86

Efficacy:
  Narcotic antagonist, Opioid receptor antagonist

Targets:
  OPRM1
  OPRK1
  OPRD1

Pathways of the targets:
  Neuroactive ligand-receptor interaction (hsa04080)
  Morphine addiction (hsa05032)

Class:
  Analgesic
  DG01586  Opioid receptor antagonist

Classification:
  Anatomical Therapeutic Chemical (ATC) classification > A ALIMENTARY TRACT AND METABOLISM > A06 DRUGS FOR CONSTIPATION > A06A DRUGS FOR CONSTIPATION > A06AH Peripheral opioid receptor antagonists > A06AH04 Naloxone
  Anatomical Therapeutic Chemical (ATC) classification > V VARIOUS > V03 ALL OTHER THERAPEUTIC PRODUCTS > V03A ALL OTHER THERAPEUTIC PRODUCTS > V03AB Antidotes > V03AB15 Naloxone
  Drug groups > Analgesic > DG01586  Opioid receptor antagonist > DG01155  Naloxone
  Target-based classification of drugs > G Protein-coupled receptors > Rhodopsin family > Opioid > OPRM1
  Target-based classification of drugs > G Protein-coupled receptors > Rhodopsin family > Opioid > OPRK1
  Target-based classification of drugs > G Protein-coupled receptors > Rhodopsin family > Opioid > OPRD1

Comment:
  Normorphine derivative
  ATC code: A06AH04 V03AB15
  Chemical structure group: DG01155
  Product (DG01155): D01340<JP/US> D11620<US>
  Product (mixture): D10250<US>

Cross-references:
  CAS: 51481-60-8
  PubChem: 405226487
